SynGO synapse annotation of RGS14
Organism: Macaca mulatta
Type: Gene Ontology causal activity model
Rationale: Figure 8: Electron microscopic-level immunostaining in area 46 of monkey brain showed RGS14 was exclusively localized to the postsynapse.. Experimental description: monkey species not mentioned in the paper, opted to annotate against Rhesus Macaque. antibody; "The carboxyl-terminal peptide of human RGS12 (GenBank accession no. AY987042), ARDPRLSKREES, and the N-terminal peptide of human RGS14 (GenBank accession no. AY987041), RKKPKLKPGKS, corresponding to residues 494-505 and 55-65, respectively, were synthesized."
Gene products: RGS14

Annotated activities:
1. activity of RGS14 [electron microscopy, immunodetection assay: PMID 16819986]
   occurs in: postsynapse [PMID 16819986]